MNXR191253: vicianin beta-glucosidase

Reaction: mandelonitrile + vicianose = Vicianin + H2O
Mass and charge balanced.
Compounds:
- mandelonitrile (MNXM1106178; chebi:16910), C8H7NO, charge 0, SMILES N#CC(O)C1=CC=CC=C1
- vicianose (MNXM4870; chebi:16177), C11H20O10, charge 0, SMILES OC1O[C@H](CO[C@@H]2OC[C@H](O)[C@H](O)[C@H]2O)[C@@H](O)[C@H](O)[C@H]1O
- Vicianin (MNXM735872; chebi:166510), C19H25NO10, charge 0, SMILES N#C[C@H](O[C@@H]1O[C@H](CO[C@@H]2OC[C@H](O)[C@H](O)[C@H]2O)[C@@H](O)[C@H](O)[C@H]1O)C1=CC=CC=C1
- H2O (WATER; mnx:WATER), H2O, charge 0, SMILES [H]O[H]
EC numbers: 3.2.1.119 (vicianin beta-glucosidase)

The same reaction in each source database:
- ModelSEED rxn27441 (vicianin beta-glucosidase; (R)-vicianin beta-D-glucohydrolase; VICIANIN-BETA-GLUCOSIDASE-RXN.c; vicianin hydrolase): H2O + (R)-Vicianin = Vicianose + MANDELONITRILE
